Organism: Buchnera aphidicola subsp. Baizongia pistaciae (strain Bp)

Sub-pathway: 5-phospho-alpha-D-ribose 1-diphosphate from D-ribose 5-phosphate (route I)
Step 1 of 1: Ribose-phosphate pyrophosphokinase, gene prs (bbp_159), UniProt P59512, EC 2.7.6.1
  D-ribose 5-phosphate + ATP = 5-phospho-alpha-D-ribose 1-diphosphate + AMP + H(+) [RHEA:15609]
  Cofactors: Mg(2+)
  Location: Cytoplasm
  Function: Involved in the biosynthesis of the central metabolite phospho-alpha-D-ribosyl-1-pyrophosphate (PRPP) via the transfer of pyrophosphoryl group from ATP to 1-hydroxyl of ribose-5-phosphate (Rib-5-P).
  Evidence for the pathway: by sequence model

Pathway: 5-phospho-alpha-D-ribose 1-diphosphate biosynthesis (metabolic intermediate biosynthesis) in Buchnera aphidicola subsp. Baizongia pistaciae (strain Bp).
